MNXR149152: R05146

Reaction: alpha-Kdo-(2->4)-alpha-Kdo-(2->6)-lipid IVA (E. coli) + Dodecanoyl-ACP = alpha-Kdo-(2->4)-alpha-Kdo-(2->6)-(dodecanoyl)-lipid IVA (E. coli) + ACP
Not balanced or not checked.
Compounds:
- alpha-Kdo-(2->4)-alpha-Kdo-(2->6)-lipid IVA (E. coli) (MNXM1104740; chebi:60365), C84H148N2O37P2, charge -6, SMILES CCCCCCCCCCC[C@@H](O)CC(=O)N[C@H]1[C@H](OC[C@H]2O[C@H](OP(=O)([O-])[O-])[C@H](NC(=O)C[C@H](O)CCCCCCCCCCC)[C@@H](OC(=O)C[C@H](O)CCCCCCCCCCC)[C@@H]2O)O[C@H](CO[C@]2(C(=O)[O-])C[C@@H](O[C@]3(C(=O)[O-])C[C@@H](O)[C@@H](O)[C@@H]([C@H](O)CO)O3)[C@@H](O)[C@@H]([C@H](O)CO)O2)[C@@H](OP(=O)([O-])[O-])[C@@H]1OC(=O)C[C@H](O)CCCCCCCCCCC
- Dodecanoyl-ACP (MNXM726235; seedM:cpd11468)
- alpha-Kdo-(2->4)-alpha-Kdo-(2->6)-(dodecanoyl)-lipid IVA (E. coli) (MNXM731017; chebi:61524), C96H170N2O38P2, charge -6, SMILES CCCCCCCCCCCC(=O)O[C@H](CCCCCCCCCCC)CC(=O)N[C@H]1[C@H](OC[C@H]2O[C@H](OP(=O)([O-])[O-])[C@H](NC(=O)C[C@H](O)CCCCCCCCCCC)[C@@H](OC(=O)C[C@H](O)CCCCCCCCCCC)[C@@H]2O)O[C@H](CO[C@]2(C(=O)[O-])C[C@@H](O[C@]3(C(=O)[O-])C[C@@H](O)[C@@H](O)[C@@H]([C@H](O)CO)O3)[C@@H](O)[C@@H]([C@H](O)CO)O2)[C@@H](OP(=O)([O-])[O-])[C@@H]1OC(=O)C[C@H](O)CCCCCCCCCCC
- ACP (MNXM740696; seedM:cpd11493)
EC numbers: 2.3.1.-; 2.3.1.241 (Kdo2-lipid IVA acyltransferase)

The same reaction in each source database:
- ModelSEED rxn06865 (R05146): Lauroyl-KDO2-lipid IV(A) + ACP = kdo2-lipid iva + Dodecanoyl-ACP
- ModelSEED rxn20026 (LAUROYLACYLTRAN-RXN.p): kdo2-lipid iva + Dodecanoyl-ACP = Lauroyl-KDO2-lipid IV(A) + ACP
